GREB1: pathway-derived functional interactions
Reactome functional interaction network. Organism: Homo sapiens.

GREB1 is functionally linked, without direction, to [same complex, shared input] CREBBP, EP300, ESR1.